LexA regulon
Nocardia farcinica IFM 10152, RegPrecise 3

Biological process: SOS response
Effector: DNA damage
Regulator family: LexA
Regulator locus tag: nfa38000, nfa52180
Regulog: LexA - Nocardiaceae
Regulator type: Transcription factor
Regulation mode: repressor
Size: 10 genes in 6 operons
Method: comparative genomics reconstruction; positions are relative to the first gene's start codon

Regulated operons:
Operon ruvC-ruvA-ruvB
  Site: TCGAACAGTTGTTCGT at -35 (score 5.3)
  ruvC (nfa36970): Crossover junction endodeoxyribonuclease RuvC (EC 3.1.22.4)
  ruvA (nfa36960): Holliday junction DNA helicase RuvA
  ruvB (nfa36950): Holliday junction DNA helicase RuvB
Operon nfa9140-dnaE2
  Site: TCGAACATATGTGCGA at -21 (score 5.5)
  nfa9140: Hypothetical protein
  dnaE2 (nfa9150): DNA polymerase III alpha subunit (EC 2.7.7.7)
Operon nfa9050-COG0389
  Site: TCGAACGTATATTCGA at -79 (score 5.1)
  nfa9050: Recombinase-like hypothetical protein
  COG0389 (nfa9060): DNA polymerase-like protein PA0670
Operon recA
  Site: TCGAACACCTGTTCGT at -108 (score 5.5)
  recA (nfa38430): Recombinase A
Operon dinB
  Site: GCGAACATGTGTTCGT at -8 (score 5.2)
  dinB (nfa26700): DNA polymerase IV (EC 2.7.7.7)
Operon lexA
  Sites: TCGATCACATGTTCGA at -159 (score 5.5); TCGAACAGATGTTTGA at -78 (score 5.6)
  lexA (nfa38000): SOS-response repressor and protease LexA (EC 3.4.21.88)
